Organism: Yersinia pseudotuberculosis serotype O:1b (strain IP 31758)

Sub-pathway: D-glyceraldehyde 3-phosphate and glycerone phosphate from D-glucose
Step 2 of 4: Glucose-6-phosphate isomerase, gene pgi (YpsIP31758_0302), UniProt A7FDG8, EC 5.3.1.9
  alpha-D-glucose 6-phosphate = beta-D-fructose 6-phosphate [RHEA:11816]
  Location: Cytoplasm
  Function: Catalyzes the reversible isomerization of glucose-6-phosphate to fructose-6-phosphate.
  Evidence for the pathway: by sequence model
Step 3 of 4: ATP-dependent 6-phosphofructokinase, gene pfkA (YpsIP31758_0089), UniProt A7FCW1, EC 2.7.1.11
  beta-D-fructose 6-phosphate + ATP = beta-D-fructose 1,6-bisphosphate + ADP + H(+) [RHEA:16109]
  Cofactors: Mg(2+)
  Regulation: Allosterically activated by ADP and other diphosphonucleosides, and allosterically inhibited by phosphoenolpyruvate.
  Location: Cytoplasm
  Function: Catalyzes the phosphorylation of D-fructose 6-phosphate to fructose 1,6-bisphosphate by ATP, the first committing step of glycolysis.
  Evidence for the pathway: by sequence model

Sub-pathway: D-glyceraldehyde 3-phosphate from glycerone phosphate
Step 1 of 1: Triosephosphate isomerase, gene tpiA (YpsIP31758_0096), UniProt A7FCW8, EC 5.3.1.1
  D-glyceraldehyde 3-phosphate = dihydroxyacetone phosphate [RHEA:18585]
  Location: Cytoplasm
  Evidence for the pathway: by sequence model

Sub-pathway: pyruvate from D-glyceraldehyde 3-phosphate
Step 2 of 5: Phosphoglycerate kinase, gene pgk (YpsIP31758_0849), UniProt A7FF05, EC 2.7.2.3
  (2R)-3-phosphoglycerate + ATP = (2R)-3-phospho-glyceroyl phosphate + ADP [RHEA:14801]
  Location: Cytoplasm
  Evidence for the pathway: by sequence model
Step 3 of 5: 2,3-bisphosphoglycerate-dependent phosphoglycerate mutase, gene gpmA (YpsIP31758_2861), UniProt A7FKP6, EC 5.4.2.11
  (2R)-2-phosphoglycerate = (2R)-3-phosphoglycerate [RHEA:15901]
  Evidence for the pathway: by sequence model
Step 3 of 5: Probable phosphoglycerate mutase GpmB, gene gpmB (YpsIP31758_3480), UniProt A7FMF8, EC 5.4.2.-
  (2R)-2-phosphoglycerate = (2R)-3-phosphoglycerate [RHEA:15901]
  Evidence for the pathway: by sequence model
Step 3 of 5: 2,3-bisphosphoglycerate-independent phosphoglycerate mutase, gene gpmI (YpsIP31758_0075), UniProt A7FCU8, EC 5.4.2.12
  (2R)-2-phosphoglycerate = (2R)-3-phosphoglycerate [RHEA:15901]
  Cofactors: Mn(2+)
  Function: Catalyzes the interconversion of 2-phosphoglycerate and 3-phosphoglycerate.
  Evidence for the pathway: by sequence model
Step 4 of 5: Enolase, gene eno (YpsIP31758_3316), UniProt A7FLZ5, EC 4.2.1.11
  (2R)-2-phosphoglycerate = phosphoenolpyruvate + H2O [RHEA:10164]
  Cofactors: Mg(2+)
  Location: Cytoplasm. Secreted. Cell surface
  Function: Catalyzes the reversible conversion of 2-phosphoglycerate (2-PG) into phosphoenolpyruvate (PEP). It is essential for the degradation of carbohydrates via glycolysis.
  Evidence for the pathway: by sequence model

Pathway: glycolysis (carbohydrate degradation) in Yersinia pseudotuberculosis serotype O:1b (strain IP 31758).
